# References for The Transport and Golgi Organization Protein 2 (TANGO) Family (TC 9.B.467)

Lujan, A.L., O. Foresti, J. Wojnacki, G. Bigliani, N. Brouwers, M.J. Pena, S. Androulaki, T. Hashidate-Yoshida, M. Kalyukina, S.S. Novoselov, H. Shindou, and V. Malhotra. (2025). TANGO2 is an acyl-CoA binding protein. J. Cell Biol. 224:.